Causal activity model. Organism: Danio rerio.

1. activity of marcksl1a [mutant phenotype: PMID 33127887]
   is causally upstream of or within blood vessel lumenization [mutant phenotype: PMID 33127887]
2. activity of marcksl1b [mutant phenotype: PMID 33127887]
   is causally upstream of or within blood vessel lumenization [mutant phenotype: PMID 33127887]

Gene products: marcksl1a, marcksl1b

Model: Blood vessel lumenization enabled by marcksl1a Drer and marcksl1b Drer